RHEA:55076: 4-methylsulfanyl-2-oxobutanoate + H(+) = 3-methylsulfanylpropanal + CO2

Left side:
- 4-methylsulfanyl-2-oxobutanoate [4-methylthio-2-oxobutanoate]: CHEBI:16723; formula C5H7O3S, charge -1; SMILES CSCCC(=O)C(=O)[O-]
- H(+) [hydron]: CHEBI:15378; formula H, charge 1; SMILES [H+]
Right side:
- 3-methylsulfanylpropanal [3-methylthiopropanal]: CHEBI:49017; formula C4H8OS, charge 0; SMILES CSCCC=O
- CO2 [carbon dioxide]: CHEBI:16526; formula CO2, charge 0; SMILES O=C=O
Reaction SMILES (left to right): CSCCC(=O)C(=O)[O-].[H+]>>CSCCC=O.O=C=O
Status: approved, chemically balanced.
Cross-references: MetaCyc RXN-7704

Enzymes curated in Swiss-Prot (1 proteins, 1 organisms):
- Saccharomyces cerevisiae (strain ATCC 204508 / S288c) (Baker's yeast): ARO10, Transaminated amino acid decarboxylase (Q06408; experimental; PMID:15933030, PMID:21501384)

Literature: PMID:21501384, PMID:15933030
